ATG13: innate immunity interactions
Curated in InnateDB. Organism: Homo sapiens.

- ATG13 interacts with Ulk1 (physical association). anti tag coimmunoprecipitation, epithelial cell, embryonic kidney cell line, PMID 18936157
- ATG13 interacts with Ulk2 (physical association). anti tag coimmunoprecipitation, epithelial cell, embryonic kidney cell line, PMID 18936157
- ATG13 physically interacts with ULK1 (physical interaction). pull down, PMID 19225151; enzymatic study, PMID 21460630
- C12orf44 interacts with ATG13 (physical association). anti tag coimmunoprecipitation, epithelial cell, embryonic kidney cell line, PMID 19597335; anti tag coimmunoprecipitation, epithelial cell, embryonic kidney cell line, PMID 19287211; pull down, epithelial cell, embryonic kidney cell line, PMID 19287211; anti tag coimmunoprecipitation, epithelial cell, embryonic kidney cell line, PMID 20562859; affinity chromatography technology, PMID 20562859; two hybrid, PMID 24290141
- Complex of 3 interactors (physical association). coimmunoprecipitation, kidney cell line, PMID 19211835
- Complex of 3 interactors (physical association). pull down, PMID 19225151
- Complex of 4 interactors (physical association). coimmunoprecipitation, epithelial cell, embryonic kidney cell line, PMID 19597335
- Phosphorylation of ATG13 by ULK2 (phosphorylation reaction; ULK2 as enzyme, ATG13 as enzyme target). in-gel kinase assay, epithelial cell, embryonic kidney cell line, PMID 19225151
- Phosphorylation of ATG13 by ULK1 (phosphorylation reaction; ULK1 as enzyme, ATG13 as enzyme target). in-gel kinase assay, epithelial cell, embryonic kidney cell line, PMID 19225151
- Phosphorylation of ATG13 by MTOR (phosphorylation reaction; MTOR as enzyme, ATG13 as enzyme target). in-gel kinase assay, PMID 19211835; in-gel kinase assay, epithelial cell, embryonic kidney cell line, PMID 19225151
- RB1CC1 interacts with ATG13 (physical association). anti tag coimmunoprecipitation, epithelial cell, embryonic kidney cell line, PMID 19225151; affinity chromatography technology, PMID 20562859
- RB1CC1 physically interacts with ATG13 (physical interaction). pull down, PMID 19225151
- ULK1 interacts with ATG13 (physical association). anti tag coimmunoprecipitation, epithelial cell, embryonic kidney cell line, PMID 19225151; coimmunoprecipitation, epithelial cell, embryonic kidney cell line, PMID 19225151; pull down, epithelial cell, embryonic kidney cell line, PMID 19287211; anti tag coimmunoprecipitation, epithelial cell, embryonic kidney cell line, PMID 20562859; affinity chromatography technology, PMID 23524951; anti tag coimmunoprecipitation, PMID 23524951
- ULK2 interacts with ATG13 (physical association). anti tag coimmunoprecipitation, epithelial cell, embryonic kidney cell line, PMID 19225151